CYP8B1 (Homo sapiens): relations recorded in HumanCyc
Pathway Commons derived these pairs by rule from the database's reactions. Any PMIDs belong to those reactions, and may not test the pair.

CYP8B1 catalyses a step that follows the step catalysed by AKR1D1; HSD3B7 [PMID 1400444, 10051404, 11067870, 12679481].
CYP8B1 controls consumption of 7alpha-hydroxycholest-4-en-3-one [PMID 1400444, 10051404].
CYP8B1 controls production of 7alpha,12alpha-dihydroxycholest-4-en-3-one [PMID 1400444, 10051404].